Reaction: H2O + cis-Cypermethrin <-> Cyanide + cis-Dichlorochrysanthemic acid + 3-Phenoxybenzaldehyde (SABIO-RK)

Sphingobium wenxiniae: pyrethroid hydrolase (EC 3.1.1.88), pytH (C0LA90). Source: Cloning of a novel pyrethroid-hydrolyzing carboxylesterase gene from Sphingobium sp. strain JZ-1 and characterization of the gene product (PMID 19581484).
  - H2O + cis-Cypermethrin => Cyanide + 3-Phenoxybenzaldehyde + cis-Dichlorochrysanthemic acid; rate law Michaelis-Menten; recombinant; pH 7.5, 37 °C; kcat 2.57 ± 0.12 s^-1, Km(cis-Cypermethrin) 1.08e-07 ± 4e-09 M, kcat/Km(cis-Cypermethrin) 2.387e+07 ± 1.11e+06 M^-1 s^-1